Aanat (MGI:MGI:1328365)
Organism: Mus musculus
Type: Gene Ontology causal activity model

Annotated activities:
- Aanat has arylamine N-acetyltransferase activity [direct assay: PMID 7545952]